Reaction: 1,2-Diacyl-sn-glycerol(16:0/20:5(5Z,8Z,11Z,14Z,17Z)) + Phosphatidylethanolamine(14:0/16:0) = Triacylglycerol (16:0/20:5(5Z,8Z,11Z,14Z,17Z)/16:0) + 1-tetradecanoyl-sn-glycero-3-phosphoethanolamine
Not balanced or not checked.
Compounds:
- 1,2-Diacyl-sn-glycerol(16:0/20:5(5Z,8Z,11Z,14Z,17Z)) (MNXM1091517; biggM:12dgr160205n3)
- Phosphatidylethanolamine(14:0/16:0) (MNXM1093835; biggM:pe140160)
- Triacylglycerol (16:0/20:5(5Z,8Z,11Z,14Z,17Z)/16:0) (MNXM1094180; biggM:tag160205n3160)
- 1-tetradecanoyl-sn-glycero-3-phosphoethanolamine (MNXM1369092; chebi:84299), C19H40NO7P, charge 0, SMILES CCCCCCCCCCCCCC(=O)OC[C@@H](O)COP(=O)([O-])OCC[NH3+]

The same reaction in each source database:
- BiGG: 1-Acyl-sn-glycero-3-phosphoethanolamine (n-C14:0) + Triacylglycerol (16:0/20:5(5Z,8Z,11Z,14Z,17Z)/16:0) = 1,2-Diacyl-sn-glycerol(16:0/20:5(5Z,8Z,11Z,14Z,17Z)) + Phosphatidylethanolamine(14:0/16:0)

Names: Phospholipid: diacylglycerol acyltransferase (16:0/20:5(5Z,8Z,11Z,14Z,17Z)/16:0)

Source identifiers: BiGG PLDAGAT_PALM_EPA_PALM_PE_9_c
MetaNetX MNXR161979
